Proposed signaling pathways involved in this study
Co‐administration phenoxodiol with doxorubicin synergistically inhibit the activity of sphingosine kinase‐1 (SphK1), a potential oncogene of osteosarcoma, to suppress osteosarcoma cell growth both in vivo and in vitro . Chen Yao, et al. Mol Oncol. 2012 Aug;6(4):392-404. PMC5528355, F10

Proposed signaling pathways involved in this study. SphK1 is a potential key oncogene for OS. Phenoxodiol and doxorubicin synergistically inhibited SphK1 activity to increase ceramide production. Increased ceramide then induces PP1/Akt association to deactivate Akt, ceramide also activates ASK1/JNK pathway, Akt inactivation, JNK and possible other uncharacterized mechanisms together mediate OS cell growth inhibition and apoptosis.
